Bis(4-hydroxyphenyl)methane <=> Bis(4-hydroxyphenyl)methanol
KEGG reaction R09102

Equation
Bis(4-hydroxyphenyl)methane <=> Bis(4-hydroxyphenyl)methanol

Compounds
  Bis(4-hydroxyphenyl)methane (C14298, C13H12O2)
  Bis(4-hydroxyphenyl)methanol (C18215, C13H12O3)

Substrate-product pairs
  Bis(4-hydroxyphenyl)methane / Bis(4-hydroxyphenyl)methanol (RC02646)

Pathways
  Bisphenol degradation (map00363)
  Microbial metabolism in diverse environments (map01120)

Enzymes
  (EC 1.14.-.-)

Comment
  bisphenol F monooxygenase
